Two pathways of isoprenoid biosynthesis in bacteria
Harnessing evolution: leveraging bacterial isoprenoid pathway diversity toward improved bioengineering strategies. Christine M. Qabar, et al. J Bacteriol. 2026 Mar;208(3). PMC13001223, F1

Two pathways of isoprenoid biosynthesis in bacteria. Shown are intermediates and enzymes of the MEV (purple) and MEP (green) pathways of isoprenoid biosynthesis. Orange indicates that the enzyme is found in both pathways. GAP, glyceraldehyde 3-phosphate; Dxs, DOXP synthase; DOXP, 1-deoxyxylulose 5-phosphate; Dxr, DOXP reductoisomerase; MEP, 2-C-methyl-erythritol 4-phosphate; IspD, 2-C-methyl-D-erythritol 4-phosphate cytidylyltransferase; CDP-ME, 4-(cytidine 5′-diphospho)−2-C-methyl-erythritol; IspE, 4-diphosphocytidyl-2-C-methyl-D-erythritol kinase; CDP-MEP, 2-phospho-4-(cytidine 5′-diphospho)−2-C-methyl-erythritol; IspF, 2-C-methyl-D-erythritol 2,4-cyclodiphosphate synthase; MEcDP, 2-C-methyl-erythritol-2,4-cyclodiphosphate; IspG, 4-hydroxy-3-methylbut-2-en-1-yl diphosphate synthase; HMBDP, 4-hydroxy-3-methyl 2-butenyl diphosphate; IspH, 4-hydroxy-3-methylbut-2-enyl diphosphate reductase; IDP, isopentenyl diphosphate; Idi, isopentenyl diphosphate isomerase; DMADP, dimethylallyl diphosphate; AACT, Acetoacetyl-CoA thiolase; HmgS, HMG-CoA synthase; HMG-CoA, hydroxymethylglutaryl-CoA; HmgR, HMG-CoA reductase; Mvk, mevalonate kinase; PmvK, phosphomevalonate kinase; and DpmD, diphosphomevalonate decarboxylase

Possible Homo sapiens genes, matched automatically to the figure's text: CTSL, NLN, RASA1, RGS6, SERPINA3, CRPPA, HMGA1, MVK, PMVK, IDH1, IDH2
